EC 3.4.23.1: pepsin A (BRENDA) (part 4 of 5)
Reaction: Preferential cleavage: hydrophobic, preferably aromatic, residues in P1 and P1' positions. Cleaves Phe1-/-Val, Gln4-/-His, Glu13-/-Ala, Ala14-/-Leu, Leu15-/-Tyr, Tyr16-/-Leu, Gly23-/-Phe, Phe24-/-Phe and Phe25-/-Tyr bonds in the B chain of insulin

Protein in Scombridae gen. sp.: studied in [Fruton 1971, Norris 1953, Tanji 1988]
Substrates and products in Scombridae gen. sp.: benzyloxycarbonyl-His-Phe(NO2)-beta-phenyl-L-lactyl-O-methyl ester + H2O -> benzyloxycarbonyl-His-Phe(NO2) + phenyl-L-lactyl-O-methyl ester [Fruton 1971]; Hemoglobin + H2O -> ? [Fruton 1971, Tanji 1988]; transpeptidation reactions [Fruton 1971]; absolute requirement for L-enantiomer in both the X and Y position of substrate [Fruton 1971]; condensation reaction: pH 4, high substrate concentrations, oligopeptides converted to polymeric products [Fruton 1971]; side chain specificity [Fruton 1971]; organic sulfites [Fruton 1971]; acetyl-L-phenylalanyl-L-diiodotyrosine + H2O -> acetyl-L-phenylalanine + L-diiodotyrosine [Tanji 1988]
Inhibitors (-) in Scombridae gen. sp.: amylopectin sulfate [Fruton 1971]; Bis-(beta-chloroethyl)sulfide [Fruton 1971]; I2 [Fruton 1971]; imidazole (hemoglobin hydrolysis inhibited, cleavage of small synthetic peptide and ester substrates enhanced) [Fruton 1971]; KCN (similar effect as with imidazole, hemoglobin hydrolysis inhibited, cleavage of small synthetic peptide and ester substrates enhanced) [Fruton 1971]; diazoketones; ketenes [Fruton 1971]; N-bromosuccinimide [Fruton 1971]; p-bromophenylacyl bromide [Fruton 1971, Tanji 1988]; peptides (29 amino acid peptide liberated in activation of pepsinogen) [Fruton 1971]; poly-L-lysine [Fruton 1971]; Tetranitromethane (similar effect as with imidazole, haemoglobin hydrolysis inhibited, cleavage of small synthetic peptide and ester substrates enhanced) [Fruton 1971]; 1,2-epoxy-3-(4-nitrophenoxy)propane [Tanji 1988]; Diazoacetyl-DL-norleucine methyl ester (presence of Cu2+) [Tanji 1988]; pepstatin [Tanji 1988]
Source tissue in Scombridae gen. sp.: gastric mucosa [Fruton 1971]; stomach [Fruton 1971]
pH optimum in Scombridae gen. sp.: 2 [Fruton 1971]; 3.5 [Fruton 1971]; 2.5 (hemoglobin) [Norris 1953, Tanji 1988]; 2.5 (in absence of salt 2 optima) [Norris 1953]
Temperature optimum in Scombridae gen. sp.: 37 °C (assay at) [Fruton 1971]
pH stability in Scombridae gen. sp.: 2.2-5.9 (45°C, pH 2.16: 7% loss of activity after 40 min, pH 5.93: 12% loss of activity after 40 min) [Norris 1953]; 7 (complete loss of activity after 40 min) [Norris 1953]

Protein in Shewanella amazonensis: Sama_0787 (A1S3N8) [Simoes 2011]
Substrates and products in Shewanella amazonensis: Mca-KKPAEFFALK-Dnp + H2O -> Mca-KKPAEF + FFALK-Dnp (this peptide is preferentially cleaved at Phe-Phe, with a second minor cleavage occurring at Phe-Ala) [Simoes 2011]; Mca-KLHPEVLFVLEK-Dnp + H2O -> Mca-KLHPEVL + FVLEK-Dnp (the preferred cleavage site is between Leu-Phe, a minor cleavage site is between Phe-Ala) [Simoes 2011]; Edans-Ile-His-Pro-Phe-His-Leu-Val-Ile-His-Thr-Lys-Dabcyl-Arg, Arg-Glu-Edans-Ser-Gln-Asn-Tyr-Pro-Ile-Val-Gln-Lys-Dabcyl-Arg, and Mca-Lys-Ser-Glu-Val-Asn-Leu-Asp-Ala-Glu-Phe-Lys-Dnp are not significantly processed by shewasin A [Simoes 2011]; oxidized insulin B chain + H2O -> FVNQHLCGSHLVEAL + L-Tyr + LVCGERGFFYTPKA (two major cleavage sites are at Leu15-Tyr16 and Tyr16-Leu17) [Simoes 2011]
Inhibitors (-) in Shewanella amazonensis: amastatin (97.2 residual activity at 0.01 mM) [Simoes 2011]; bestatin (92.7 residual activity at 0.01 mM) [Simoes 2011]; dithiothreitol (91.2 residual activity at 2 mM) [Simoes 2011]; E-64 (89.5 residual activity at 0.01 mM) [Simoes 2011]; EDTA (82.8 residual activity at 5 mM) [Simoes 2011]; iodoacetamide (82.1 residual activity at 0.05 mM) [Simoes 2011]; leupeptin (91.9 residual activity at 0.01 mM) [Simoes 2011]; pefabloc (87.8 residual activity at 1 mM) [Simoes 2011]; pepstatin A (complete inhibition at 0.001 mM) [Simoes 2011]
KM in Shewanella amazonensis: 0.0054 mM for Mca-KKPAEFFALK-Dnp (at pH 4.0 and 37°C) [Simoes 2011]
kcat in Shewanella amazonensis: 0.03 s-1 for Mca-KKPAEFFALK-Dnp (at pH 4.0 and 37°C) [Simoes 2011]
kcat/KM in Shewanella amazonensis: 5.6 mM-1 s-1 for Mca-KKPAEFFALK-Dnp (at pH 4.0 and 37°C) [Simoes 2011]
Variants in Shewanella amazonensis: D37A (the mutant is completely inactive towards the fluorogenic substrate Mca-KKPAEFFALK-Dnp at pH 4.0) [Simoes 2011]
Subunits in Shewanella amazonensis: x * 50000, SDS-PAGE [Simoes 2011]
Molecular weight in Shewanella amazonensis: 50000 Da (x * 50000, SDS-PAGE) [Simoes 2011]
pH optimum in Shewanella amazonensis: 3.8-4.5 [Simoes 2011]
pH range in Shewanella amazonensis: 3.5-5 (50% activity is retained at pH 5.0 At pH 6.0, the enzyme shows no activity) [Simoes 2011]
Temperature optimum in Shewanella amazonensis: 42-50 °C (maximum activity is observed at temperatures between 42 and 50°C, decreasing so drastically above 50°C that complete loss of activity is detected at 60°C) [Simoes 2011]
Temperature range in Shewanella amazonensis: 30-50 °C [Simoes 2011]
Cloning in Shewanella amazonensis: expressed in Escherichia coli BL21(DE3) cells [Simoes 2011]
Purification in Shewanella amazonensis: HisTrap column chromatography and Superdex 200 gel filtration [Simoes 2011]
Names used in Shewanella amazonensis: shewasin A [Simoes 2011]

Protein in dogfish: studied in [Fruton 1971, Merrett 1969]
Substrates and products in dogfish: benzyloxycarbonyl-His-Phe(NO2)-beta-phenyl-L-lactyl-O-methyl ester + H2O -> benzyloxycarbonyl-His-Phe(NO2) + phenyl-L-lactyl-O-methyl ester [Fruton 1971]; Hemoglobin + H2O -> ? [Fruton 1971]; transpeptidation reactions [Fruton 1971]; absolute requirement for L-enantiomer in both the X and Y position of substrate [Fruton 1971]; condensation reaction: pH 4, high substrate concentrations, oligopeptides converted to polymeric products [Fruton 1971]; side chain specificity [Fruton 1971]; organic sulfites [Fruton 1971]; serum albumin + H2O -> ? [Fruton 1971]
Inhibitors (-) in dogfish: amylopectin sulfate [Fruton 1971]; Bis-(beta-chloroethyl)sulfide [Fruton 1971]; I2 [Fruton 1971]; imidazole (hemoglobin hydrolysis inhibited, cleavage of small synthetic peptide and ester substrates enhanced) [Fruton 1971]; KCN (similar effect as with imidazole, hemoglobin hydrolysis inhibited, cleavage of small synthetic peptide and ester substrates enhanced) [Fruton 1971]; diazoketones; ketenes [Fruton 1971]; N-bromosuccinimide [Fruton 1971]; p-bromophenylacyl bromide [Fruton 1971]; peptides (29 amino acid peptide liberated in activation of pepsinogen) [Fruton 1971]; poly-L-lysine [Fruton 1971]; Tetranitromethane (similar effect as with imidazole, haemoglobin hydrolysis inhibited, cleavage of small synthetic peptide and ester substrates enhanced) [Fruton 1971]
Source tissue in dogfish: gastric mucosa [Fruton 1971, Merrett 1969]; stomach [Fruton 1971]
pH optimum in dogfish: 2 [Fruton 1971]; 3.5 [Fruton 1971]
Temperature optimum in dogfish: 37 °C (assay at) [Fruton 1971]

Protein in Trematomus bernacchii: pepsinogen A2 (Q6HA04), pepsinogen A1 (Q6HA05) (pepsinogen A2 (Q6HA04): precursor; pepsinogen A1 (Q6HA05): precursor) [Brier 2007]
Substrates and products in Trematomus bernacchii: no digestion of Phe-Gly-His-Phe-(p-nitro-Phe)-Ala-Phe-OMe [Brier 2007]; Pro-Thr-Glu-Phe-(p-nitro-Phe)-Arg-Leu-OH + H2O -> Pro-Thr-Glu-Phe + (p-nitro-Phe)-Arg-Leu-OH [Brier 2007]
Inhibitors (-) in Trematomus bernacchii: pepstatin A (requires an inhibitor/enzyme ratio of 1:10 to reach about 50% inhibition; requires an inhibitor/enzyme ratio of 1:10 to reach about 60% inhibition) [Brier 2007]
KM in Trematomus bernacchii: 0.025 mM for Pro-Thr-Glu-Phe-(p-nitro-Phe)-Arg-Leu-OH (37°C, acidic pH) [Brier 2007]; 0.074 mM for Pro-Thr-Glu-Phe-(p-nitro-Phe)-Arg-Leu-OH (37°C, acidic pH) [Brier 2007]
kcat in Trematomus bernacchii: 0.54 s-1 for Pro-Thr-Glu-Phe-(p-nitro-Phe)-Arg-Leu-OH (37°C, acidic pH) [Brier 2007]; 3.32 s-1 for Pro-Thr-Glu-Phe-(p-nitro-Phe)-Arg-Leu-OH (37°C, acidic pH) [Brier 2007]
Molecular weight in Trematomus bernacchii: 34250 Da (ESI mass spectrometry) [Brier 2007]
pH optimum in Trematomus bernacchii: 2 [Brier 2007]
pH range in Trematomus bernacchii: 1-3.5 (pH 1.0: about 85% of maximal activity, pH 3.5: about 40% of maximal activity) [Brier 2007]; 1-4 (pH 1.0: about 70% of maximal activity, pH 4.0: about 50% of maximal activity) [Brier 2007]
Temperature optimum in Trematomus bernacchii: 37 °C [Brier 2007]; 50 °C [Brier 2007]
Temperature range in Trematomus bernacchii: 25-50 °C (25°C: about 70% of maximal activity, 50°C: about 90% of maximal activity) [Brier 2007]; 25-60 °C (25°C: about 50% of maximal activity, 60°C: about 10% of maximal activity) [Brier 2007]
Thermal stability in Trematomus bernacchii: 50 °C (pH 5.3, half-life: 270 min) [Brier 2007]; 50 °C (pH 5.3, half-life: 72 min) [Brier 2007]
Cloning in Trematomus bernacchii: overexpression in Escherichia coli [Brier 2007]
Renaturation in Trematomus bernacchii: renaturation of the supernatant containing pepsinogen A1 is achieved by a 200fold dilution of the denaturant in 100 mm Tris/HCl buffer (pH 8.0) [Brier 2007]; renaturation of the supernatant containing pepsinogen A2 is achieved by a 200fold dilution of the denaturant in 100 mm Tris/HCl buffer (pH 8.0) [Brier 2007]
Names used in Trematomus bernacchii: pepsins A1 [Brier 2007]; pepsins A2 [Brier 2007]

Protein in salmon / shark: studied in [Fruton 1971]
Substrates and products in salmon / shark: benzyloxycarbonyl-His-Phe(NO2)-beta-phenyl-L-lactyl-O-methyl ester + H2O -> benzyloxycarbonyl-His-Phe(NO2) + phenyl-L-lactyl-O-methyl ester [Fruton 1971]; transpeptidation reactions [Fruton 1971]; absolute requirement for L-enantiomer in both the X and Y position of substrate [Fruton 1971]; condensation reaction: pH 4, high substrate concentrations, oligopeptides converted to polymeric products [Fruton 1971]; side chain specificity [Fruton 1971]; organic sulfites [Fruton 1971]
Inhibitors (-) in salmon / shark: amylopectin sulfate [Fruton 1971]; Bis-(beta-chloroethyl)sulfide [Fruton 1971]; I2 [Fruton 1971]; imidazole (hemoglobin hydrolysis inhibited, cleavage of small synthetic peptide and ester substrates enhanced) [Fruton 1971]; KCN (similar effect as with imidazole, hemoglobin hydrolysis inhibited, cleavage of small synthetic peptide and ester substrates enhanced) [Fruton 1971]; diazoketones; ketenes [Fruton 1971]; N-bromosuccinimide [Fruton 1971]; p-bromophenylacyl bromide [Fruton 1971]; peptides (29 amino acid peptide liberated in activation of pepsinogen) [Fruton 1971]; poly-L-lysine [Fruton 1971]; Tetranitromethane (similar effect as with imidazole, haemoglobin hydrolysis inhibited, cleavage of small synthetic peptide and ester substrates enhanced) [Fruton 1971]
Source tissue in salmon / shark: stomach [Fruton 1971]
pH optimum in salmon / shark: 2 [Fruton 1971]; 3.5 [Fruton 1971]
Temperature optimum in salmon / shark: 37 °C (assay at) [Fruton 1971]

Protein in Albatrossia pectoralis: studied in [Klomklao 2007]
Substrates and products in Albatrossia pectoralis: Hemoglobin + H2O -> ? [Klomklao 2007]
Metals and ions in Albatrossia pectoralis: CaCl2 (5 mM, 1.39fold activation) [Klomklao 2007]; CoCl2 (5 mM, 1.34fold activation) [Klomklao 2007]; MgCl2 (10 mM, 1.24fold activation) [Klomklao 2007]
Inhibitors (-) in Albatrossia pectoralis: EDTA (2 mM, 11.64% inhibition) [Klomklao 2007]; NaCl (30%, activity of pepsin A decreases by 60-65%) [Klomklao 2007]; pepstatin A (0.01 mM, 98.2% inhibition) [Klomklao 2007]
KM in Albatrossia pectoralis: 0.098 mM for hemoglobin (pH 3.0, 37°C) [Klomklao 2007]
kcat in Albatrossia pectoralis: 50 s-1 for hemoglobin (pH 3.0, 37°C) [Klomklao 2007]
Specific activity in Albatrossia pectoralis: 30.71 U/mg protein. One unit is defined as the amount causing an increase of 1.0 in absorbance at 280 nm per min [Klomklao 2007]
Source tissue in Albatrossia pectoralis: stomach [Klomklao 2007]
Subunits in Albatrossia pectoralis: monomer (1 * 35000, SDS-PAGE) [Klomklao 2007]
Molecular weight in Albatrossia pectoralis: 35000 Da (1 * 35000, SDS-PAGE) [Klomklao 2007]
pH optimum in Albatrossia pectoralis: 3 [Klomklao 2007]
pH range in Albatrossia pectoralis: 2.5-4 (pH 2.5: about 55% of maximal activity, pH 4.0: about 55% of maximal activity) [Klomklao 2007]
Temperature optimum in Albatrossia pectoralis: 45 °C [Klomklao 2007]
Temperature range in Albatrossia pectoralis: 20-55 °C (20°C: about 40% of maximal activity, 55°C: about 60% of maximal activity) [Klomklao 2007]
pH stability in Albatrossia pectoralis: 6 (room temperature, 30 min, stable below) [Klomklao 2007]; 8 (room temperature, 30 min, about 65% loss of activity) [Klomklao 2007]
Thermal stability in Albatrossia pectoralis: 50 °C (15 min, about 10% loss of activity) [Klomklao 2007]; 60 °C (15 min, about 80% loss of activity) [Klomklao 2007]

Protein in Lateolabrax japonicus: E2IKQ9 (pepsinogen isoform A1; Japanese seabass) [Cao 2011]
Natural substrates and products in Lateolabrax japonicus: the cleavage site of isoform PG1 to produce pepsin is clearly at the 41-42 bond of Phe-Ala [Cao 2011]
Substrates and products in Lateolabrax japonicus: Hemoglobin + H2O -> ? [Cao 2011]
Activators (+) in Lateolabrax japonicus: the pepsinogen isoform converts into the active form pepsin under pH 2.0 [Cao 2011]
Inhibitors (-) in Lateolabrax japonicus: pepstatin A (complete inhibition at a molar ratio of 1:20 (pepstatin A:pepsin)) [Cao 2011]
KM in Lateolabrax japonicus: 0.055 mM for hemoglobin (isoform pepsin 1, in 250 mM sodium acetate buffer (pH 3.0), at 37°C) [Cao 2011]
kcat in Lateolabrax japonicus: 7.34 s-1 for hemoglobin (isoform pepsin 1, in 250 mM sodium acetate buffer (pH 3.0), at 37°C) [Cao 2011]
kcat/KM in Lateolabrax japonicus: 130 mM-1 s-1 for hemoglobin (isoform pepsin 1, in 250 mM sodium acetate buffer (pH 3.0), at 37°C) [Cao 2011]
Specific activity in Lateolabrax japonicus: the specific activity of the crude extract and 7.9fold purified enzyme are 4.0 and 31.5 units/mg. One unit of pepsin activity is defined as an increase of absorbance of 1.0 at 280 nm during an incubation time of 30 min at pH 3.0 and 37°C [Cao 2011]
Source tissue in Lateolabrax japonicus: stomach [Cao 2011]
Subunits in Lateolabrax japonicus: x * 30000, pepsin isoform P1, SDS-PAGE [Cao 2011]; x * 35000, pepsinogen isoform PG1, SDS-PAGE [Cao 2011]
Molecular weight in Lateolabrax japonicus: 30000 Da (x * 30000, pepsin isoform P1, SDS-PAGE) [Cao 2011]; 35000 Da (x * 35000, pepsinogen isoform PG1, SDS-PAGE) [Cao 2011]
pH optimum in Lateolabrax japonicus: 3 [Cao 2011]
Temperature optimum in Lateolabrax japonicus: 35 °C [Cao 2011]
pI in Lateolabrax japonicus: 5.3 (pepsinogen isoform PG1, isoelectric focusing) [Cao 2011]
Thermal stability in Lateolabrax japonicus: 50 °C (at 50°C and pH 7.0, the half-life of isoform P1 is 35 min) [Cao 2011]
Purification in Lateolabrax japonicus: ammonium sulfate precipitation, DEAE-Sephacel column chromatography, and Sephacryl S-200 gel filtration [Cao 2011]
Names used in Lateolabrax japonicus: pepsin 1 (pepsin A isoform 1) [Cao 2011]; PG1 (pepsinogen isoform) [Cao 2011]

Protein in Monopterus albus: rice field eel [Weng 2011]
Substrates and products in Monopterus albus: Hemoglobin + H2O -> ? [Weng 2011]
Activators (+) in Monopterus albus: pepsinogen is converted into pepsin quickly at pH 2.0 [Weng 2011]
Inhibitors (-) in Monopterus albus: not inhibited by E-64 and EDTA [Weng 2011]; pepstatin A (completely inhibited at a pepstatin/pepsin molar ratio of 1:2) [Weng 2011]
KM in Monopterus albus: 0.12 mM for hemoglobin (isoform pepsin 1, in 250 mM sodium acetate buffer (pH 3.0), at 37°C) [Weng 2011]
kcat in Monopterus albus: 23.2 s-1 for hemoglobin (isoform pepsin 1, in 250 mM sodium acetate buffer (pH 3.0), at 37°C) [Weng 2011]
kcat/KM in Monopterus albus: 190 mM-1 s-1 for hemoglobin (isoform pepsin 1, in 250 mM sodium acetate buffer (pH 3.0), at 37°C) [Weng 2011]
Specific activity in Monopterus albus: the specific activity of the crude extract and 8.4fold purified enzyme are 1.8 and 15.1 units/mg. One unit of pepsin activity is defined as an increase of absorbance of 1.0 at 280 nm during an incubation time of 30 min at pH 3.0 and 37°C [Weng 2011]
Source tissue in Monopterus albus: stomach [Weng 2011]
Subunits in Monopterus albus: x * 32000, active enzyme, SDS-PAGE [Weng 2011]; x * 36000, pepsinogen, SDS-PAGE [Weng 2011]
Molecular weight in Monopterus albus: 32000 Da (x * 32000, active enzyme, SDS-PAGE) [Weng 2011]; 36000 Da (x * 36000, pepsinogen, SDS-PAGE) [Weng 2011]
pH optimum in Monopterus albus: 3.5 [Weng 2011]
Temperature optimum in Monopterus albus: 40 °C (the activity of pepsin isoform 1 is largely lost at higher than 50°C) [Weng 2011]
pI in Monopterus albus: 5.1 (pepsinogen 1, isoelectric focusing) [Weng 2011]
Purification in Monopterus albus: ammonium sulfate precipitation, DEAE-Sephacel gel filtration, and Sephacryl S-200 gel filtration [Weng 2011]
Names used in Monopterus albus: pepsin 1 (isoform) [Weng 2011]; PG1 (pepsinogen isoform) [Weng 2011]

Protein in Shewanella denitrificans: Sden_0804 (Q12R32) [Leal 2016]
Substrates and products in Shewanella denitrificans: ((7-methoxycoumarin-4-yl)acetyl)-Lys-Lys-Pro-Ala-Glu-Phe-Phe-Ala-Leu-Lys-(2,4-dinitrophenyl) + H2O -> ((7-methoxycoumarin-4-yl)acetyl)-Lys-Lys-Pro-Ala-Glu-Phe + Phe-Ala-Leu-Lys-(2,4-dinitrophenyl) [Leal 2016]; no activity with ((7-methoxycoumarin-4-yl)acetyl)-Lys-Leu-His-Pro-Glu-Val-Leu-Phe-Val-Leu-Glu-Lys-(2,4-dinitrophenyl), Arg-Glu-(EDANS)-Ile-His-Pro-Phe-His-Leu-Val-Ile-His-Thr-Lys-(DABCYL)-Arg, ((7-methoxycoumarin-4-yl)acetyl)-Lys-Ser-Glu-Val-Asn-Leu-Asp-Ala-Glu-Phe-Lys-(2,4-dinitrophenyl), or ((7-methoxycoumarin-4-yl)acetyl)-Lys-Ala-Leu-Ile-Pro-Ser-Tyr-Lys-Trp-Ser-Lys-(2,4-dinitrophenyl) [Leal 2016]
Inhibitors (-) in Shewanella denitrificans: not inhibited by Pefabloc, EDTA, E-64, amstatin, and dithiohtreitol [Leal 2016]; pepstatin (complete inhibition at 0.001 mM) [Leal 2016]
KM in Shewanella denitrificans: 0.00867 mM for ((7-methoxycoumarin-4-yl)acetyl)-Lys-Lys-Pro-Ala-Glu-Phe-Phe-Ala-Leu-Lys-(2,4-dinitrophenyl) (at pH 4.0 and 37°C) [Leal 2016]
kcat in Shewanella denitrificans: 3.51 s-1 for ((7-methoxycoumarin-4-yl)acetyl)-Lys-Lys-Pro-Ala-Glu-Phe-Phe-Ala-Leu-Lys-(2,4-dinitrophenyl) (at pH 4.0 and 37°C) [Leal 2016]
kcat/KM in Shewanella denitrificans: 400 mM-1 s-1 for ((7-methoxycoumarin-4-yl)acetyl)-Lys-Lys-Pro-Ala-Glu-Phe-Phe-Ala-Leu-Lys-(2,4-dinitrophenyl) (at pH 4.0 and 37°C) [Leal 2016]
Localisation in Shewanella denitrificans: cytoplasm [Leal 2016]
Variants in Shewanella denitrificans: D37A (inactive) [Leal 2016]
Subunits in Shewanella denitrificans: x * 50000, SDS-PAGE [Leal 2016]; x * 49025, calculated from amino acid sequence [Leal 2016]
pH optimum in Shewanella denitrificans: 3.5-4 [Leal 2016]
pH range in Shewanella denitrificans: 3-5 (maximum activity towards this substrate at pH values between pH 3.5 and 4.0, with a drastic decrease in activity of 50% and 70% at pH values 3.0 and 5.0, respectively) [Leal 2016]
Temperature optimum in Shewanella denitrificans: 30-37 °C [Leal 2016]
Temperature range in Shewanella denitrificans: 10-40 °C (maximum enzyme activity is detected between 30°C and 37°C. Above this temperature the activity abruptly decreases, with no detectable activity remaining at 50°C. At lower temperatures the activity decreases gradually, with the enzyme retaining 30% activity at 10°C) [Leal 2016]
Cloning in Shewanella denitrificans: expressed in Escherichia coli C41(DE3) cells [Leal 2016]
Purification in Shewanella denitrificans: Co2+-carged His-Trap HP column chromatography, pepstatin-agarose affinity chromatography, and Mono Q column chromatography [Leal 2016]
Names used in Shewanella denitrificans: shewasin D [Leal 2016]

Protein in Ovis aries: studied in [Fox 1977]
Substrates and products in Ovis aries: N,N-dimethyl-casein + H2O -> ? [Fox 1977]; N,N-dimethylcasein + H2O -> ? [Fox 1977]; N,N-dimethylhemoglobin + H2O -> ? [Fox 1977]
KM in Ovis aries: 0.046 mM for N,N-dimethylhemoglobin [Fox 1977]; 0.05 mM for N,N-dimethylcasein [Fox 1977]
kcat in Ovis aries: 7 s-1 for N,N-dimethylcasein [Fox 1977]; 18.3 s-1 for N,N-dimethylhemoglobin [Fox 1977]
Molecular weight in Ovis aries: 34000 Da (gel filtration) [Fox 1977]
pH optimum in Ovis aries: 1.8 (N,N-dimethylcasein, N,N-dimethylhemoglobin) [Fox 1977]; 1.85 (N-acetyl-L-phenylalanyl-L-diiodotyrosine) [Fox 1977]; 4.6 (benzyloxycarbonyl-L-histidyl-L-phenylalanyl-L-tryptophan ethyl ester) [Fox 1977]
pH range in Ovis aries: 0.5-3.5 (N,N-dimethylhemoglobin, pH 0.5: about 30% of maximum activity, pH 3.5: about 15% of maximum activity) [Fox 1977]; 0.5-5 (N,N-dimethylcasein, pH 0.5: about 35% of maximum activity, pH 5.0: about 20% of maximum activity) [Fox 1977]
pH stability in Ovis aries: 1-4.5 (24 h, 20°C) [Fox 1977]; 7.5 (rapid denaturation) [Fox 1977]

Protein in Castor fiber: A0A172Q3Y6 (Eurasian beaver) [Lipka 2018]
Natural substrates and products in Castor fiber: trypsinogen + H2O -> trypsin + peptide fragment [Lipka 2018]
Source tissue in Castor fiber: placenta [Lipka 2018]; trophectoderm [Lipka 2018]
Post-translational modification in Castor fiber: glycoprotein [Lipka 2018]
Subunits in Castor fiber: x * 58000, SDS-PAGE [Lipka 2018]; x * 43392, calculated from amino acid sequence [Lipka 2018]
pI in Castor fiber: 8 (calculated from amino acid sequence) [Lipka 2018]
Names used in Castor fiber: Aspartic proteinase [Lipka 2018]; pep/PAG-L [Lipka 2018]; pepsinogen/PAG-Like [Lipka 2018]

Protein in Anas platyrhynchos: duck [Pichova 1990]
Substrates and products in Anas platyrhynchos: Hemoglobin + H2O -> ? [Pichova 1990]; Lys-Pro-Ala-Glu-Phe-Phe(4NO2)-Ala-Leu + H2O -> ? [Pichova 1990]
Inhibitors (-) in Anas platyrhynchos: 1,2-epoxy-3-(4-nitrophenoxy)propane [Pichova 1990]; Diazoacetyl-DL-norleucine methyl ester (presence of Cu2+) [Pichova 1990]; Val-D-Leu-Pro-Phe-Phe-Val-D-Leu [Pichova 1990]
Source tissue in Anas platyrhynchos: stomach (glandular) [Pichova 1990]
Subunits in Anas platyrhynchos: ? * 35000, SDS-PAGE [Pichova 1990]
Molecular weight in Anas platyrhynchos: 35000 Da (? * 35000, SDS-PAGE) [Pichova 1990]
pH optimum in Anas platyrhynchos: 4 [Pichova 1990]

Protein in Rattus norvegicus: studied in [Muto 1979]
Substrates and products in Rattus norvegicus: acetyl-L-phenylalanyl-L-diiodotyrosine + H2O -> acetyl-L-phenylalanine + L-diiodotyrosine (low activity) [Muto 1979]
Inhibitors (-) in Rattus norvegicus: Diazoacetyl-DL-norleucine methyl ester (presence of Cu2+) [Muto 1979]; pepstatin [Muto 1979]
Subunits in Rattus norvegicus: ? * 32000, SDS-PAGE [Muto 1979]
Molecular weight in Rattus norvegicus: 32000 Da (? * 32000, SDS-PAGE) [Muto 1979]
pH optimum in Rattus norvegicus: 2 [Muto 1979]
pH range in Rattus norvegicus: 1-3.5 [Muto 1979]
pH stability in Rattus norvegicus: 8 [Muto 1979]; 10 (30 min, about 80% loss of activity) [Muto 1979]

Protein in Coturnix japonica: studied in [Esumi 1980]
Substrates and products in Coturnix japonica: milk clotting activity [Esumi 1980]
Inhibitors (-) in Coturnix japonica: pepstatin [Esumi 1980]
Source tissue in Coturnix japonica: proventriculus [Esumi 1980]
Subunits in Coturnix japonica: ? * 36000, SDS-PAGE [Esumi 1980]
Molecular weight in Coturnix japonica: 36000 Da (? * 36000, SDS-PAGE) [Esumi 1980]
pH optimum in Coturnix japonica: 3 (hemoglobin) [Esumi 1980]
pH range in Coturnix japonica: 1.5-4 (pH 1.5: about 75% of maximum activity, pH 4.0: about 30% of maximum activity) [Esumi 1980]
pH stability in Coturnix japonica: 8.5 (stable up to) [Esumi 1980]

Protein in Pelodiscus sinensis: turtle [Hirasawa 1996]
Substrates and products in Pelodiscus sinensis: acetyl-L-phenylalanyl-L-diiodotyrosine + H2O -> acetyl-L-phenylalanine + L-diiodotyrosine [Hirasawa 1996]; Hemoglobin + H2O -> ? [Hirasawa 1996]; insulin + H2O -> ? (B-chain of oxidized insulin) [Hirasawa 1996]
Inhibitors (-) in Pelodiscus sinensis: pepstatin [Hirasawa 1996]
Source tissue in Pelodiscus sinensis: gastric mucosa [Hirasawa 1996]
Subunits in Pelodiscus sinensis: ? * 43000, SDS-PAGE [Hirasawa 1996]
Molecular weight in Pelodiscus sinensis: 43000 Da (? * 43000, SDS-PAGE) [Hirasawa 1996]
Purification in Pelodiscus sinensis: multiple isoforms [Hirasawa 1996]

Protein in Capra hircus: kid [Moschopoulou 2006]
Substrates and products in Capra hircus: casein + H2O -> ? [Moschopoulou 2006]
Inhibitors (-) in Capra hircus: pepstatin A (0.005 mM, complete inhibition) [Moschopoulou 2006]
Source tissue in Capra hircus: rennet (abomasal tissue) [Moschopoulou 2006]
Post-translational modification in Capra hircus: phosphoprotein (contains 0.37 molecules phosphorous per molecule) [Moschopoulou 2006]
Molecular weight in Capra hircus: 40000 Da (gel filtration) [Moschopoulou 2006]
pI in Capra hircus: 3 (or below, isoelectric focusing) [Moschopoulou 2006]
Purification in Capra hircus: from rennet [Moschopoulou 2006]

Protein in Bos taurus: studied in [Nevaldine 1971, Tonda 2017]
Substrates and products in Bos taurus: lactoferrin + H2O -> ? [Tonda 2017]
Function in Bos taurus: physiological function (the enzyme responsible for protein digestion in the stomach) [Tonda 2017]
Source tissue in Bos taurus: gastric mucosa [Nevaldine 1971]; stomach [Tonda 2017]
pH optimum in Bos taurus: 2 [Tonda 2017]
Names used in Bos taurus: pepsin [Tonda 2017]

Protein in Macaca fuscata fuscata: japanese monkey [Kageyama 1976]
Substrates and products in Macaca fuscata fuscata: acetyl-L-phenylalanyl-L-diiodotyrosine + H2O -> acetyl-L-phenylalanine + L-diiodotyrosine [Kageyama 1976]
Inhibitors (-) in Macaca fuscata fuscata: 1,2-epoxy-3-(4-nitrophenoxy)propane [Kageyama 1976]; Diazoacetyl-DL-norleucine methyl ester (presence of Cu2+) [Kageyama 1976]; pepstatin [Kageyama 1976]
Source tissue in Macaca fuscata fuscata: gastric mucosa [Kageyama 1976]
Temperature optimum in Macaca fuscata fuscata: 37 °C (assay at) [Kageyama 1976]

Protein in Ursus thibetanus: studied in [Kageyama 1983]
Substrates and products in Ursus thibetanus: acetyl-L-phenylalanyl-L-diiodotyrosine + H2O -> acetyl-L-phenylalanine + L-diiodotyrosine [Kageyama 1983]
Inhibitors (-) in Ursus thibetanus: 1,2-epoxy-3-(4-nitrophenoxy)propane [Kageyama 1983]; Diazoacetyl-DL-norleucine methyl ester (presence of Cu2+) [Kageyama 1983]; pepstatin [Kageyama 1983]
Source tissue in Ursus thibetanus: stomach [Kageyama 1983]
Post-translational modification in Ursus thibetanus: side-chain modification (glycoprotein) [Kageyama 1983]

Protein in Parona signata: palometa [Pavlisko 1997]
Substrates and products in Parona signata: Hemoglobin + H2O -> ? [Pavlisko 1997]
Inhibitors (-) in Parona signata: pepstatin [Pavlisko 1997]
Source tissue in Parona signata: stomach [Pavlisko 1997]
pH optimum in Parona signata: 3.5 [Pavlisko 1997]
Temperature optimum in Parona signata: 37 °C [Pavlisko 1997]

Protein in Macaca fascicularis: studied in [Kageyama 1980]
Inhibitors (-) in Macaca fascicularis: 1,2-epoxy-3-(4-nitrophenoxy)propane [Kageyama 1980]; Diazoacetyl-DL-norleucine methyl ester (presence of Cu2+) [Kageyama 1980]; pepstatin [Kageyama 1980]
pH optimum in Macaca fascicularis: 2 [Kageyama 1980]

Protein in Thunnus tonggol: studied in [Benjakul 2010]
Substrates and products in Thunnus tonggol: solubilization of collagens from the skin of Priacanthus tayenus and Priacanthus macracanthus [Benjakul 2010]
Source tissue in Thunnus tonggol: stomach [Benjakul 2010]
Purification in Thunnus tonggol: stomach extract [Benjakul 2010]
Names used in Thunnus tonggol: pepsin [Benjakul 2010]

References:
[Fruton 1971] Fruton, J.S. Pepsin (1971), The Enzymes, 3rd Ed. (Boyer, P. D. , ed. ), 3, 119-164.
[Pichova 1990] Pichova, I.; Kostka, V. Molecular characteristics of pepsinogen and pepsin from duck glandular stomach (1990), Comp. Biochem. Physiol. B, 97, 89-94.
[Norris 1953] Norris, E.R.; Mathies, J.C. Preparation, properties, and crystallization of tuna pepsin (1953), J. Biol. Chem., 204, 673-680.
[Merrett 1969] Merrett, T.G.; Bar-Eli, E.; van Vunakis, H. Pepsinogens A, C, and D from the smooth dogfish (1969), Biochemistry, 8, 3696-3702.
[Nevaldine 1971] Nevaldine, B.; Kassell, B. Bovine pepsinogen and pepsin. IV. A new method of purification of the pepsin (1971), Biochim. Biophys. Acta, 250, 207-209.
[Kageyama 1976] Kageyama, T.; Takahashi, K. Pepsinogens and pepsins from gastric mucosa of Japanese Monkey. Purification and characterization (1976), J. Biochem., 79, 455-468.
[Muto 1979] Muto, N.; Tani, S. Purification and characterization of rat pepsinogens whose contents increase with developmental progress (1979), J. Biochem., 85, 1143-1149.
[Kageyama 1980] Kageyama, T.; Takahashi, K. Monkey pepsinogens and pepsins. Monkey pepsinogens and pepsins. V. Purification, Characterization, and amino-terminal sequence determination of crab-eating monkey pepsinogens and pepsins (1980), J. Biochem., 88, 635-645.
[Kageyama 1983] Kageyama, T.; Moriyama, A.; Takahashi, K. Purification and characterization of pepsinogens and pepsins from Asiatic black bear, and amino acid sequence determination of the NH2-terminal 60 residues of the major pepsinogen (1983), J. Biochem., 94, 1557-1567.
[Esumi 1980] Esumi, H.; Yasugi, S.; Mizuno, T.; Fujiki, H. Purificaton and characterization of a pepsinogen and its pepsin from proventriculus of the Japanese quail (1980), Biochim. Biophys. Acta, 611, 363-370.
[Fox 1977] Fox, P.F.; Whitaker, J.R.; O'Leary, P.A. Isolation and characterization of sheep pepsin (1977), Biochem. J., 161, 389-398.
[Tanji 1988] Tanji, M.; Kageyama, T.; Takahashi, K. Tuna pepsinogens and pepsins. Purification, characterization and amino-terminal sequences (1988), Eur. J. Biochem., 177, 251-259.
[Hirasawa 1996] Hirasawa, A.; Athauda, S.B.P.; Takahashi, K. Purification and characterization of turtle pepsinogen and pepsin (1996), J. Biochem., 120, 407-414.
[Pavlisko 1997] Pavlisko, A.; Tial, A.; Vecchi, S.; Coppes, Z. Properties of pepsin and trypsin isolated from the digestive tract of Parona signata "palometa" (1997), J. Food Biochem., 21, 289-308.
[Moschopoulou 2006] Moschopoulou, E.E.; Kandarakis, I.G.; Alichanidis, E.; Anifantakis, E.M. Purification and characterization of chymosin and pepsin from kid (2006), J. Dairy Res., 73, 49-57.
[Klomklao 2007] Klomklao, S.; Kishimura, H.; Yabe, M.; Benjakul, S. Purification and characterization of two pepsins from the stomach of pectoral rattail (Coryphaenoides pectoralis) (2007), Comp. Biochem. Physiol. B, 147B, 682-689.
[Brier 2007] Brier, S.; Maria, G.; Carginale, V.; Capasso, A.; Wu, Y.; Taylor, R.M.; Borotto, N.B.; Capasso, C.; Engen, J.R. Purification and characterization of pepsins A1 and A2 from the Antarctic rock cod Trematomus bernacchii (2007), FEBS J., 274, 6152-6166.
[Benjakul 2010] Benjakul, S.; Thiansilakul, Y.; Visessanguan, W.; Roytrakul, S.; Kishimura, H.; Prodpran, T.; Meesane, J. Extraction and characterisation of pepsin-solubilised collagens from the skin of bigeye snapper (Priacanthus tayenus and Priacanthus macracanthus) (2010), J. Sci. Food Agric., 90, 132-138.
[Cao 2011] Cao, M.J.; Chen, W.Q.; Du, C.H.; Yoshida, A.; Lan, W.G.; Liu, G.M.; Su, W.J. Pepsinogens and pepsins from Japanese seabass (Lateolabrax japonicus) (2011), Comp. Biochem. Physiol. B, 158, 259-265.
[Simoes 2011] Simoes, I.; Faro, R.; Bur, D.; Kay, J.; Faro, C. Shewasin A, an active pepsin homolog from the bacterium Shewanella amazonensis (2011), FEBS J., 278, 3177-3186.
[Weng 2011] Weng, W.Y.; Wu, T.; Chen, W.Q.; Liu, G.M.; Osatomi, K.; Su, W.J.; Cao, M.J. Purification and characterization of pepsinogens and pepsins from the stomach of rice field eel (Monopterus albus Zuiew) (2011), Fish Physiol. Biochem., 37, 543-552.
[Tonda 2017] Tonda, A.; Grosvenor, A.; Clerens, S.; Le Feunteun, S. In silico modeling of protein hydrolysis by endoproteases a case study on pepsin digestion of bovine lactoferrin (2017), Food Funct., 8, 4404-4413 .
[Lipka 2018] Lipka, A.; Panasiewicz, G.; Majewska, M.; Paukszto, L.; Bieniek-Kobuszewska, M.; Szafranska, B. Identification of Placental Aspartic Proteinase in the Eurasian Beaver (Castor fiber L.) (2018), Int. J. Mol. Sci., 19, 1229 .
[Leal 2016] Leal, A.R.; Cruz, R.; Bur, D.; Huesgen, P.F.; Faro, R.; Manadas, B.; Wlodawer, A.; Faro, C.; Simoes, I. Enzymatic properties, evidence for in vivo expression, and intracellular localization of shewasin D, the pepsin homolog from Shewanella denitrificans (2016), Sci. Rep., 6, 23869 .